Candidate Homo sapiens genes, from OCR of the figure and alias matching: C2, C1S, CD59, C4B, C4A, C9, MBP, MASP1, FH

Caption: Activation and regulation of complement pathways relevant to Borrelia spp. infection. (A) Classical pathway. (B) Mannose–lectin pathway. (C) Alternative pathway. Points of complement inhibition utilized by Borrelia spp. are indicated by red octagons. Red arrows indicate borrelial proteins that interact with host regulatory proteins.
Paper: Host Immune Evasion by Lyme and Relapsing Fever Borreliae: Findings to Lead Future Studies for Borrelia miyamotoi. Brandee L. Stone, et al. Front Immunol. 2017;8:12. PMC5243832, Figure 1
Pathway figure: Activation and regulation of complement pathways relevant to Borrelia spp
